iJB785: Histidine Metabolism
Organism: Synechococcus elongatus PCC 7942
10 reactions and 9 genes.

1. ATP phosphoribosyltransferase (ATPPRT), EC 2.4.2.17
   ATP + 5-Phospho-alpha-D-ribose 1-diphosphate -> Diphosphate + 1-(5-Phosphoribosyl)-ATP  (cytosol)
   Genes: SYNPCC7942_RS04060 and SYNPCC7942_RS04205

2. Phosphoribosyl-ATP pyrophosphatase (PRATPP), EC 3.6.1.31
   H2O + 1-(5-Phosphoribosyl)-ATP -> H+ + Diphosphate + 1-(5-Phosphoribosyl)-AMP  (cytosol)
   Genes: SYNPCC7942_RS10115

3. Phosphoribosyl-AMP cyclohydrolase (PRAMPC), EC 3.5.4.19
   H2O + 1-(5-Phosphoribosyl)-AMP -> 1-(5-Phosphoribosyl)-5-[(5-phosphoribosylamino)methylideneamino]imidazole-4-carboxamide  (cytosol)
   Genes: SYNPCC7942_RS10115

4. 1-(5-phosphoribosyl)-5-[(5-phosphoribosylamino)methylideneamino)imidazole-4-carboxamide isomerase (PRMICI), EC 5.3.1.16
   1-(5-Phosphoribosyl)-5-[(5-phosphoribosylamino)methylideneamino]imidazole-4-carboxamide -> 5-[(5-phospho-1-deoxyribulos-1-ylamino)methylideneamino]-1-(5-phosphoribosyl)imidazole-4-carboxamide  (cytosol)
   Genes: SYNPCC7942_RS09280

5. Imidazole-glycerol-3-phosphate synthase (IG3PS), EC 4.1.3.-, 2.4.2.-
   L-Glutamine + 5-[(5-phospho-1-deoxyribulos-1-ylamino)methylideneamino]-1-(5-phosphoribosyl)imidazole-4-carboxamide -> 5-Amino-1-(5-Phospho-D-ribosyl)imidazole-4-carboxamide + D-erythro-1-(Imidazol-4-yl)glycerol 3-phosphate + L-Glutamate + H+  (cytosol)
   Genes: SYNPCC7942_RS10580 and SYNPCC7942_RS07570

6. Imidazoleglycerol-phosphate dehydratase (IGPDH), EC 4.2.1.19
   D-erythro-1-(Imidazol-4-yl)glycerol 3-phosphate -> H2O + 3-(Imidazol-4-yl)-2-oxopropyl phosphate  (cytosol)
   Genes: SYNPCC7942_RS00635

7. Histidinol-phosphate transaminase (HSTPT), EC 2.6.1.9
   L-Glutamate + 3-(Imidazol-4-yl)-2-oxopropyl phosphate <-> 2-Oxoglutarate + L-Histidinol phosphate  (cytosol)
   Genes: SYNPCC7942_RS05290

8. Histidinol-phosphatase (HISTP), EC 3.1.3.15
   H2O + L-Histidinol phosphate -> L-Histidinol + Phosphate  (cytosol)

9. Histidinol dehydrogenase step (Histidinal forming) (HISTDa)
   L-Histidinol + NAD+ -> H+ + L-histidinal + NADH  (cytosol)
   Genes: SYNPCC7942_RS07765

10. Histidinol dehydrogenase (histidine forming) (HISTDb)
   H2O + L-histidinal + NAD+ -> 2 H+ + L-Histidine + NADH  (cytosol)
   Genes: SYNPCC7942_RS07765

Genes: SYNPCC7942_RS07765, SYNPCC7942_RS05290, SYNPCC7942_RS00635, SYNPCC7942_RS10115, SYNPCC7942_RS04060, SYNPCC7942_RS04205, SYNPCC7942_RS09280, SYNPCC7942_RS10580, SYNPCC7942_RS07570